TP53INP1: innate immunity interactions
Curated in InnateDB. Organism: Homo sapiens.

- TP53INP1 interacts with ELAVL1 (physical association; TP53INP1 rna). anti bait coimmunoprecipitation, epithelial cell, cervical cancer cell line, PMID 19322201